MNXR169535: reaction in the MetaNetX namespace

Reaction: H(+) (MNXM1) + (2E)-decenal (MNXM734604) + NADPH (MNXM738702) = NADP(+) (MNXM5) + decanal (MNXM7260)
Mass and charge balanced.
Compounds:
- H(+) (MNXM1; mnx:PROTON), H, charge 1, SMILES [H+]
- (2E)-decenal (MNXM734604; chebi:133455), C10H18O, charge 0, SMILES CCCCCCC/C=C/C=O
- NADPH (MNXM738702; chebi:57783), C21H26N7O17P3, charge -4, SMILES NC(=O)C1=CN([C@@H]2O[C@H](COP(=O)([O-])OP(=O)([O-])OC[C@H]3O[C@@H](N4C=NC5=C4N=CN=C5N)[C@H](OP(=O)([O-])[O-])[C@@H]3O)[C@@H](O)[C@H]2O)C=CC1
- NADP(+) (MNXM5; chebi:58349), C21H25N7O17P3, charge -3, SMILES NC(=O)C1=CC=C[N+]([C@@H]2O[C@H](COP(=O)([O-])OP(=O)([O-])OC[C@H]3O[C@@H](N4C=NC5=C4N=CN=C5N)[C@H](OP(=O)([O-])[O-])[C@@H]3O)[C@@H](O)[C@H]2O)=C1
- decanal (MNXM7260; chebi:31457), C10H20O, charge 0, SMILES CCCCCCCCCC=O

The same reaction in each source database:
- Rhea 50612: decanal + NADP(+) = (2E)-decenal + NADPH + H(+)
